Organism: Arabidopsis thaliana
Source: AraCyc PMN 17

Steps:
1. ATP + L-methionine + H2O => S-adenosyl-L-methionine + phosphate + pyrophosphate (EC 2.5.1.6)
   enzyme: methionine adenosyltransferase, encoded by AT3G17390, AT2G36880, AT4G01850
2. S-adenosyl-L-methionine + a demethylated methyl donor <=> S-adenosyl-L-homocysteine + a methylated methyl donor + H+ (EC 2.1.1)
   no enzyme is linked to this step in the database
3. S-adenosyl-L-homocysteine + H2O => L-homocysteine + adenosine (EC 3.13.2.1)
   enzyme: adenosylhomocysteinase, encoded by AT4G13940, AT3G23810

Genes (6): MTO3, MAT3, SAM-2, HOG1, SAHH2, SAM1

This is the pathway L-methionine degradation I (to L-homocysteine)

Identifier: METHIONINE-DEG1-PWY
Pathway class: L-methionine Degradation
